Gm15441 mouse PMID:33203882
GO-CAM causal activity model. Organism: Mus musculus.

Activities:
1. activity of Ppara [PMID 33203882]
   is causally upstream of or within gene expression [PMID 33203882]

2. activity of Gm15441 [PMID 33203882]
   is causally upstream of or within step 3 (inflammasome-mediated signaling pathway) [PMID 33203882]

3. inflammasome-mediated signaling pathway
   occurs in: liver [PMID 33203882]

4. activity of Gm15441 [PMID 33203882]
   is causally upstream of or within gene expression [PMID 33203882]

5. activity of Gm15441 [PMID 33203882]
   is causally upstream of or within cytokine precursor processing [PMID 33203882]

6. activity of Gm15441 [PMID 33203882]
   is causally upstream of or within response to food [PMID 33203882]
Other statements:
- Gm15441
- cytokine precursor processing
- inflammasome-mediated signaling pathway
- liver
- molecular_function

Gene products: Gm15441, Ppara